Type: protein
Organism: Homo sapiens

Targets:
- [this protein] up-regulates the activity of KIF5B by binding. PMID 17202468
- [this protein] up-regulates the activity of NDEL1 by binding. PMID 17202468
- [this protein] up-regulates the activity of PAFAH1B1 by binding. PMID 17202468

Regulator: DISC1
Identifier: Q9NRI5
Protein name: Disrupted in schizophrenia 1 protein